References for The Insulin Secretion Regulator TMEM59 (TMEM59) Family (TC 8.A.84)
============================================================

Chen, Y., R. Feng, G. Luo, J. Guo, Y. Wang, Y. Sun, L. Zheng, and T. Wen. (2018). DCF1 subcellular localization and its function in mitochondria. Biochimie 144: 50-55.
Gerlach, J.P., I. Jordens, D.V.F. Tauriello, I. van ''t Land-Kuper, J.M. Bugter, I. Noordstra, J. van der Kooij, T.Y. Low, F.X. Pimentel-Muiños, D. Xanthakis, N. Fenderico, C. Rabouille, A.J.R. Heck, D.A. Egan, and M.M. Maurice. (2018). TMEM59 potentiates Wnt signaling by promoting signalosome formation. Proc. Natl. Acad. Sci. USA 115: E3996-E4005.
Kobayashi, M., E. Yamato, K. Tanabe, F. Tashiro, S. Miyazaki, and J. Miyazaki. (2016). Functional Analysis of Novel Candidate Regulators of Insulin Secretion in the MIN6 Mouse Pancreatic β Cell Line. PLoS One 11: e0151927.
Mahfood, M., J. Chouchen, W. Kamal Eddine Ahmad Mohamed, A. Al Mutery, R. Harati, and A. Tlili. (2021). Whole exome sequencing, in silico and functional studies confirm the association of the mutation p.Cys169Tyr with deafness and suggest a role for the gene in the hearing process. Saudi J Biol Sci 28: 4421-4429.
Ullrich, S., A. Münch, S. Neumann, E. Kremmer, J. Tatzelt, and S.F. Lichtenthaler. (2010). The novel membrane protein TMEM59 modulates complex glycosylation, cell surface expression, and secretion of the amyloid precursor protein. J. Biol. Chem. 285: 20664-20674.